Candidate Homo sapiens genes, from OCR of the figure and alias matching: MIR4778, GRB2, EGF, MIR27A, ERBB2, MIR17, MIR330, PTEN

Caption: Non small cell lung cancer pathway logic circuit with miRNA. miRNAs are modelled as well as drugs by a logic NOT and a logic AND gates
Paper: MiRNA therapeutics based on logic circuits of biological pathways. Valeria Boscaino, et al. BMC Bioinformatics. 2019;20(Suppl 9):344. PMC6873406, Fig. 13
Pathway figure: Non small cell lung cancer pathway logic circuit with miRNA
